MNXR176540: RXN-12971.c

Reaction: NADH + H(+) + dihomo gamma linolenoyl-2-enoyl [acp] = NAD(+) + a dihomo gamma linolenoyl [acp]
Mass and charge balanced.
Compounds:
- NADH (MNXM10; chebi:57945), C21H27N7O14P2, charge -2, SMILES NC(=O)C1=CN([C@@H]2O[C@H](COP(=O)([O-])OP(=O)([O-])OC[C@H]3O[C@@H](N4C=NC5=C4N=CN=C5N)[C@H](O)[C@@H]3O)[C@@H](O)[C@H]2O)C=CC1
- H(+) (MNXM1; mnx:PROTON), H, charge 1, SMILES [H+]
- dihomo gamma linolenoyl-2-enoyl [acp] (MNXM511433; metacycM:dihomogammalinolenoyl-2-enoyl-acp), C34H55N3O9PS*2, charge -1, SMILES [*]N[C@@H](COP(=O)([O-])OCC(C)(C)[C@@H](O)C(=O)NCCC(=O)NCCSC(=O)/C=C/CCCC/C=C\C/C=C\C/C=C\CCCCC)C([*])=O
- NAD(+) (MNXM8; chebi:57540), C21H26N7O14P2, charge -1, SMILES NC(=O)C1=CC=C[N+]([C@@H]2O[C@H](COP(=O)([O-])OP(=O)([O-])OC[C@H]3O[C@@H](N4C=NC5=C4N=CN=C5N)[C@H](O)[C@@H]3O)[C@@H](O)[C@H]2O)=C1
- a dihomo gamma linolenoyl [acp] (MNXM97686; metacycM:dihomogammalinolenoyl-acp), C34H57N3O9PS*2, charge -1, SMILES [*]N[C@@H](COP(=O)([O-])OCC(C)(C)[C@@H](O)C(=O)NCCC(=O)NCCSC(=O)CCCCCC/C=C\C/C=C\C/C=C\CCCCC)C([*])=O
EC numbers: 1.3.1.-

The same reaction in each source database:
- ModelSEED rxn23282 (RXN-12971.c): NADH + H+ + dihomo gamma linolenoyl-2-enoyl [acp] = NAD + a dihomo gamma linolenoyl [acp]
